Organism: Homo sapiens
Source: CORUM
Purification: coimmunoprecipitation
Reference: PMID 15286082

Subunits (4):
- APH1A (aph-1A gamma-secretase subunit): Gamma-secretase subunit APH-1A
- NCSTN (nicastrin): Nicastrin
- PSEN1 (presenilin 1): Presenilin-1
- PSENEN (presenilin enhancer, gamma-secretase subunit): Gamma-secretase subunit PEN-2

Complex: Gamma-secretase complex (APH1A, PSEN1, PSENEN, NCSTN)
Proteolytic cleavage within the hydrophobic transmembrane domains of Notch and APP are intimately associated with a multimeric gamma-secretase complex that contains the presenilin-1 or presenilin-2 and the membrane glycoprotein nicastrin. Three variants of APH1 (APH1A short, APH1A long and APH1B) as well as two presenillin variants (PSEN1 and PSEN2) allow the formation of six different gamma-secretase complexes.
Synonyms: Gamma-secretase complex
Functions: Golgi apparatus; plasma membrane; Notch signaling pathway; protein processing
Drugs: It was shown that nirogacestat reduces the amount of amyloid beta in the brain of guinea pigs, indicating an inhibition of the Gamma-secretase complex (PMID: 21269827).
